Target: EDN2
Organism: Homo sapiens
Identifier: P20800
Protein name: Endothelin-2

Regulation collected from pathway and interaction resources:
TP53 (Cellular tumor antigen p53) activates EDN2 [SPIKE, Wang; PMID 18431400]
TP53 (Cellular tumor antigen p53) induces transcription of EDN2 [DoRothEA-A, DoRothEA-reviews, PAZAR, ReMap, DoRothEA confidence A; PMID 18431400, 21394211]
TP73 (Tumor protein p73) regulates transcription of EDN2 [HTRIdb; PMID 21245298]

Intercellular roles and location: ecm, intracellular, ligand, secreted